Reaction: 3-methylbutanol + NADP(+) = 3-methylbutanal + H(+) + NADPH
Mass and charge balanced.
Compounds:
- 3-methylbutanol (MNXM1670; chebi:15837), C5H12O, charge 0, SMILES CC(C)CCO
- NADP(+) (MNXM5; chebi:58349), C21H25N7O17P3, charge -3, SMILES NC(=O)C1=CC=C[N+]([C@@H]2O[C@H](COP(=O)([O-])OP(=O)([O-])OC[C@H]3O[C@@H](N4C=NC5=C4N=CN=C5N)[C@H](OP(=O)([O-])[O-])[C@@H]3O)[C@@H](O)[C@H]2O)=C1
- 3-methylbutanal (MNXM1711; chebi:16638), C5H10O, charge 0, SMILES CC(C)CC=O
- H(+) (MNXM1; mnx:PROTON), H, charge 1, SMILES [H+]
- NADPH (MNXM738702; chebi:57783), C21H26N7O17P3, charge -4, SMILES NC(=O)C1=CN([C@@H]2O[C@H](COP(=O)([O-])OP(=O)([O-])OC[C@H]3O[C@@H](N4C=NC5=C4N=CN=C5N)[C@H](OP(=O)([O-])[O-])[C@@H]3O)[C@@H](O)[C@H]2O)C=CC1

The same reaction in each source database:
- BiGG: Nicotinamide adenine dinucleotide phosphate + Isoamyl alcohol C5H12O = H+ + Nicotinamide adenine dinucleotide phosphate - reduced + 3 Methylbutanal C5H10O
- KEGG: 3-Methylbutanol + NADP+ <=> 3-Methylbutanal + NADPH + H+
- Rhea: 3-methylbutan-1-ol + NADP(+) = 3-methylbutanal + NADPH + H(+)
- SABIO-RK: NADP+ + 3-Methylbutanol = H+ + NADPH + 3-Methylbutanal
- ModelSEED: NADP + Isoamyl alcohol = NADPH + H+ + 3-Methylbutanal

Names: Aldehyde dehydrogenase isoamyl alcohol NADP; 3-methylbutanol:NADP oxidoreductase; 3-Methylbutanol:NADP oxidoreductase; 3-methylbutanal reductase; 3-methylbutanol:NAD(P)+ oxidoreductase; R05686; aldehyde dehydrogenase (isoamyl alcohol, NADP); alcohol dehydrogenase (NADP(+)); aldose reductase
EC numbers: 1.1.1.2 (alcohol dehydrogenase (NADP(+))); 1.1.1.21 (aldose reductase); 1.1.1.265 (3-methylbutanal reductase)
Source identifiers: BiGG ALCD24yi, KEGG R05686, Rhea 18525, SABIO-RK 5282, ModelSEED rxn03956
MetaNetX MNXR138039
